Enzyme: MAP3K7
Species: Mus musculus
Database: iPTMnet
Note: the organism is that of the substrates

Substrates (phosphorylation sites) (1):
- Ripk1 (receptor (TNFRSF)-interacting serine-threonine kinase 1): S321 (UniProt); S332 (UniProt); S334 (UniProt); PMID 21183079, 28842570
